A lipid-related gene of Danio rerio (LIPID MAPS Proteome Database).

Similarity: Contains START domain.
GO function: lipid binding (IEA)
Domains: START-like domain; START_lipid-bd_dom

This is stard10, START domain containing 10 (Danio rerio).